Reactions of EC class 2.7.13 outside named pathways (BKMS-react)

- protein-histidine pros-kinase (EC 2.7.13.1); histidine kinase (EC 2.7.13.3): ATP + protein L-histidine = ADP + protein Npi-phospho-L-histidine
   note: natural substrates
   ids: KEGG R02625; SABIO-RK 14309; BRENDA BR40594,BR40596
- protein-histidine tele-kinase (EC 2.7.13.2): ATP + protein L-histidine = ADP + protein Ntau-phospho-L-histidine
   note: natural substrates
   ids: KEGG R02626; BRENDA BR40595
- histidine kinase (EC 2.7.13.3): ATP + a protein = ADP + a phosphoprotein
   note: general reaction; natural substrates
   ids: KEGG R00162; SABIO-RK 392; BRENDA BS323335,BS323385
- protein-histidine pros-kinase (EC 2.7.13.1): ATP + [protein]-L-histidine = [protein]-Npi-phospho-L-histidine + ADP + H+
   note: natural substrates, protein
   ids: MetaCyc 2.7.13.1-RXN
- protein-histidine tele-kinase (EC 2.7.13.2): [protein]-L-histidine + ATP = [protein]-Ntau-phospho-L-histidine + ADP + H+
   note: natural substrates, protein
   ids: MetaCyc 2.7.13.2-RXN
- histidine kinase (EC 2.7.13.3): [protein]-L-histidine + ATP = [protein]-N-phospho-L-histidine + ADP + H+
   note: natural substrates, protein
   ids: MetaCyc 2.7.13.3-RXN
- histidine kinase (EC 2.7.13.3): GTP + protein-L-histidine = GDP + protein N-phospho-L-histidine
   note: natural substrates
   ids: BRENDA BS398901
- histidine kinase (EC 2.7.13.3): GTP + Spo0F L-histidine = GDP + Spo0F N-phospho-L-histidine
   note: natural substrates
   ids: BRENDA BS398902
- protein-histidine pros-kinase (EC 2.7.13.1): ATP + chemotaxis protein CheA = ADP + phosphorylated chemotaxis protein CheA
   note: natural substrates
   ids: BRENDA BS370296
- histidine kinase (EC 2.7.13.3): ATP + histidine kinase Hik34 = ADP + histidine kinase Hik34 N-phospho-L-histidine
   note: natural substrates
   ids: BRENDA BS378521
- histidine kinase (EC 2.7.13.3): ATP + YycF = ADP + phospho-YycF
   note: natural substrates
   ids: BRENDA BS398813
- histidine kinase (EC 2.7.13.3): ATP + CovR L-histidine = ADP + CovR N-phospho-L-histidine
   note: natural substrates
   ids: BRENDA BS438213
- histidine kinase (EC 2.7.13.3): ATP + DraR L-histidine = ADP + DraR N-phospho-L-histidine
   note: natural substrates
   ids: BRENDA BS438215
- histidine kinase (EC 2.7.13.3): ATP + Spo0A L-histidine = ADP + Spo0A N-phospho-L-histidine
   note: natural substrates
   ids: BRENDA BS438249
- histidine kinase (EC 2.7.13.3): ATP + VicR L-histidine = ADP + VicR N-phospho-L-histidine
   note: natural substrates
   ids: BRENDA BS438256